# 4-methylthiobutanaldoxime,[reduced NADPH---hemoprotein reductase]:oxygen oxidoreductase (adding cysteine)
KEGG reaction R08666

## Equation
4-Methylthiobutanaldoxime + L-Cysteine + [Reduced NADPH---hemoprotein reductase] + Oxygen <=> S-(4-Methylthiobutylthiohydroximoyl)-L-cysteine + [Oxidized NADPH---hemoprotein reductase] + 2 H2O

## Compounds
* H2O (C00001, H2O)
* Oxygen (C00007, O2)
* L-Cysteine (C00097, C3H7NO2S)
* [Reduced NADPH---hemoprotein reductase] (C03024)
* [Oxidized NADPH---hemoprotein reductase] (C03161)
* 4-Methylthiobutanaldoxime (C17241, C5H11NOS)
* S-(4-Methylthiobutylthiohydroximoyl)-L-cysteine (C17242, C8H16N2O3S2)

## Substrate-product pairs
* 4-Methylthiobutanaldoxime / S-(4-Methylthiobutylthiohydroximoyl)-L-cysteine (RC02210)

## Pathways
* Glucosinolate biosynthesis (map00966)
* Biosynthesis of secondary metabolites (map01110)
* 2-Oxocarboxylic acid metabolism (map01210)

## Enzymes
* (methylsulfanyl)alkanaldoxime N-monooxygenase (EC 1.14.14.43)

## Orthologs
* (methylthio)alkanaldoxime N-monooxygenase (CYP83A1, K12156): Arabidopsis CYP83A1
